Relations of Homo sapiens ARRB2 in Comparative Toxicogenomics Database, through Pathway Commons
Gene-to-gene relations here were derived automatically, often by joining two papers through a shared chemical. They need not mean that one gene acts on the other.

ARRB2 changes the state of MAPK1 [PMID 1330321, 3287375, 7898932, 7992057, 8223433, 8226933 and 100 more]; MAPK3 [PMID 1330321, 3287375, 7898932, 7992057, 8223433, 8226933 and 100 more]; MMP1 [PMID 19337515].
ARRB2 controls expression of AKT1 [PMID 19239323]; CASP8 [PMID 19239323]; GSK3B [PMID 20457218]; MMP1 [PMID 19337515].
ARRB2 has its expression controlled by TGFB1 [PMID 30165855].
ARRB2 has its state changed by ADCYAP1 [PMID 7733904, 25191754]; ADIPOQ [PMID 18931039, 25191754]; ADRB1 [PMID 11562432, 12761341, 14502278, 14730417, 15060759, 17200720 and 3 more]; ADRB2 [PMID 10516654, 10952688, 11562432, 12920204, 14730417, 16036225 and 7 more]; ADRB3 [PMID 10952688, 14730417, 25191754]; ALOX5 [PMID 12629151, 33288675]; AVP [PMID 20683494, 25191754]; AVPR2 [PMID 20683494, 25191754, 33638691]; CALCA [PMID 15297469, 17295025, 18463244, 25191754]; CGA [PMID 20378682, 21642635, 23071612, 25191754, 31132478, 33638691]; CGB3 [PMID 20667998, 22461451, 23347875, 25191754]; CGB5 [PMID 20667998, 22461451, 23347875, 25191754]; CGB8 [PMID 20667998, 22461451, 23347875, 25191754]; CNR1 [PMID 10422789, 11730719, 17953657, 25191754, 27429655]; CNR2 [PMID 17558435, 25191754, 27429655]; CRH [PMID 20702571, 25191754]; CRHR1 [PMID 20702571, 25191754]; DRD1 [PMID 25191754]; DRD2 [PMID 17958328, 25191754]; ESR1 [PMID 19766106, 25191754]; ESR2 [PMID 19766106, 25191754]; FSHB [PMID 18535249, 25191754]; FSHR [PMID 25191754]; GCG [PMID 25191754]; GHRH [PMID 22308467, 25191754].
ARRB2 has its state changed by GIP [PMID 25191754]; GIPR [PMID 25191754]; GNAL [PMID 15598656, 25191754]; GNAS [PMID 11895442, 15598656, 25191754]; GPBAR1 [PMID 17963371, 25191754]; HCAR2 [PMID 17124637, 20655299, 25191754]; HCAR3 [PMID 19237584, 25191754]; HRH1 [PMID 2419744, 25191754]; HRH2 [PMID 9187264, 9681472, 12065605, 25191754]; HTR1A [PMID 11356925, 20580787, 25191754]; HTR1B [PMID 11134654, 25191754]; HTR7 [PMID 10720076, 14578406, 19509219, 25191754]; IL1B [PMID 8904084, 17709599, 25191754]; IL4 [PMID 12230500, 25191754]; LEP [PMID 11342529, 25191754]; LHB [PMID 6430271, 23071612, 25191754, 33638691]; LHCGR [PMID 10811902, 25191754]; OGA; PDE4B [PMID 25191754]; PEBP1 [PMID 7565670, 9858547, 10209122, 10409742, 10725339, 10891492 and 37 more]; PTGER2 [PMID 25191754]; PTGER4 [PMID 25191754]; PTHLH [PMID 10600786, 25191754]; SLC6A2 [PMID 17234900, 25191754]; SLC6A3 [PMID 15764732, 17234900, 25191754].
ARRB2 has its state changed by SLC6A4 [PMID 17234900, 25191754]; SST [PMID 22056254, 25191754]; SSTR2 [PMID 22056254, 25191754]; TAAR1 [PMID 25191754]; TSHB [PMID 21072367, 21123444, 25191754]; TSHR [PMID 21123444, 25191754]; VIP [PMID 7733904, 25191754]; VIPR2 [PMID 7733904, 25191754]; WNT5A [PMID 20685861, 25191754].
ARRB2 is affected by 17beta-estradiol [PMID 30165855]; 3',5'-cyclic AMP [PMID 25191754]; Aflatoxin B2 alpha [PMID 30157460]; CGP 52608 [PMID 28238834]; Copper [PMID 30911355]; ICI 118551 [PMID 17925438]; JWH-133 [PMID 31024316]; Resveratrol [PMID 23557933]; S-nitroso-L-cysteine [PMID 17482545]; T-2 toxin [PMID 34581912]; Zinc deficiency [PMID 16959833]; acrolein [PMID 32699268]; all-trans-retinoic acid [PMID 23724009, 33167477]; alpha-pinene [PMID 32699268]; alprenolol [PMID 18787115]; anandamide [PMID 31024316]; benzo[a]pyrene [PMID 32717239]; benzo[e]pyrene [PMID 30157460]; bisphenol A [PMID 30903817]; carteolol [PMID 37120125]; carvedilol [PMID 17925438, 18787115]; celastrol [PMID 31901889]; chelator [PMID 30911355]; cisplatin [PMID 27594783]; dopamine [PMID 31024316].
ARRB2 is affected by enzyme inhibitor [PMID 23301498]; fentanyl [PMID 27030709]; isoprenaline [PMID 17482545, 17925438, 18787115, 21078978]; ivermectin [PMID 32959892]; leukotriene D4 [PMID 33288675]; methapyrilene [PMID 30157460]; morphine [PMID 19477204, 23300227]; nickel atom [PMID 25583101]; nickel dichloride [PMID 16959833]; ozone [PMID 32699268]; pamoic acid [PMID 20826425]; paracetamol [PMID 22230336, 29067470, 33387578]; propranolol [PMID 17925438]; rimonabant [PMID 27779402]; sodium chloride [PMID 27030709]; testosterone [PMID 33359661]; valproic acid [PMID 29154799]; volatile organic compound [PMID 32699268]; zinc dichloride [PMID 16959833].
ARRB2 is in a complex with ADRB1; ADRB2; CNR1; CNR2; CYSLTR2; GLP1R; GPR35; RORA.